Ligand: Cdh4
Organism: Mus musculus
Protein name: Cadherin-4

Receptors in cell-cell communication lists:
- Cdh4 (Cadherin-4): listed by CellChatDB v2, ConnectomeDB2025, NicheNet v1; CDH signalling; cell-cell contact; KEGG: mmu04514; inferred from the human pair; PMID 1712604
- Cdh2 (Cadherin-2): listed by ConnectomeDB2025; PMID 10662782
- Dlg4 (MAGUK scaffold protein DLG4): listed by NicheNet v1; predicted
- Klrg1 (Killer cell lectin-like receptor subfamily G member 1): listed by ConnectomeDB2025; PMID 16461340
- Mtnr1b (Melatonin receptor type 1B): listed by NicheNet v1; predicted